profenofos
Musca domestica, Comparative Toxicogenomics Database, MeSH C024273

Profenofos results in decreased activity of protein:
- ACHE (PMID 27988393)

Interactions in context:
- Carbaryl inhibits the reaction [profenofos results in decreased activity of ACHE protein] (PMID 27988393)
- Carbofuran promotes the reaction [profenofos results in decreased activity of ACHE protein] (PMID 27988393)
- profenofos inhibits the reaction [Carbaryl results in decreased activity of ACHE protein] (PMID 27988393)
- profenofos promotes the reaction [Carbofuran results in decreased activity of ACHE protein] (PMID 27988393)
